SIZ1 (SGD:S000002817)
Organism: Saccharomyces cerevisiae S288C
Type: Gene Ontology causal activity model

Annotated activities:
- SIZ1 has SUMO transferase activity; input CSE4 [PMID 26960795]
- SIZ1 has SUMO transferase activity [PMID 11587849]
- SIZ1 has SUMO transferase activity; input CDC3 [PMID 11577116]
- SIZ1 acts in protein sumoylation [PMID 11587849]
- SIZ1 acts in protein sumoylation (input RSP5) [PMID 23443663]
- SIZ1 acts in chromosome segregation [PMID 16204216]
- SIZ1 acts in protein sumoylation (input CSE4) [PMID 26960795]
- SIZ1 acts in negative regulation of protein ubiquitination (input RSP5) [PMID 23443663]
- SIZ1 acts in DNA double-strand break attachment to nuclear envelope [PMID 27056668]
- SIZ1 has zinc ion binding [PMID 30358795]
Other statements:
- SIZ1 (located in chromatin) [PMID 16204216]
- SIZ1 (located in septin ring) [PMID 11587849]